# Glycerol-3-phosphate dehydrogenase [NAD+], cytoplasmic (gene GPD1, UniProt Q5EA88, BMDBP00931) (part 43 of 47)

Organism: Bos taurus

## Pathways
De Novo Triacylglycerol Biosynthesis TG(a-21:0/a-21:0/a-13:0) (SMP0110558); De Novo Triacylglycerol Biosynthesis TG(a-21:0/a-21:0/a-15:0) (SMP0110559); De Novo Triacylglycerol Biosynthesis TG(a-21:0/a-21:0/a-17:0) (SMP0110560); De Novo Triacylglycerol Biosynthesis TG(a-21:0/a-21:0/a-21:0) (SMP0110561); De Novo Triacylglycerol Biosynthesis TG(a-21:0/a-21:0/a-25:0) (SMP0110562); De Novo Triacylglycerol Biosynthesis TG(a-21:0/a-21:0/i-12:0) (SMP0110563); De Novo Triacylglycerol Biosynthesis TG(a-21:0/a-21:0/i-13:0) (SMP0110564); De Novo Triacylglycerol Biosynthesis TG(a-21:0/a-21:0/i-14:0) (SMP0110565); De Novo Triacylglycerol Biosynthesis TG(a-21:0/a-21:0/i-15:0) (SMP0110566); De Novo Triacylglycerol Biosynthesis TG(a-21:0/a-21:0/i-16:0) (SMP0110567); De Novo Triacylglycerol Biosynthesis TG(a-21:0/a-21:0/i-17:0) (SMP0110568); De Novo Triacylglycerol Biosynthesis TG(a-21:0/a-21:0/i-18:0) (SMP0110569); De Novo Triacylglycerol Biosynthesis TG(a-21:0/a-21:0/i-19:0) (SMP0110570); De Novo Triacylglycerol Biosynthesis TG(a-21:0/a-21:0/i-20:0) (SMP0110571); De Novo Triacylglycerol Biosynthesis TG(a-21:0/a-21:0/i-21:0) (SMP0110572); De Novo Triacylglycerol Biosynthesis TG(a-21:0/a-21:0/i-22:0) (SMP0110573); De Novo Triacylglycerol Biosynthesis TG(a-21:0/a-21:0/i-24:0) (SMP0110574); De Novo Triacylglycerol Biosynthesis TG(a-21:0/a-25:0/a-25:0) (SMP0110575); De Novo Triacylglycerol Biosynthesis TG(a-21:0/a-25:0/i-12:0) (SMP0110576); De Novo Triacylglycerol Biosynthesis TG(a-21:0/a-25:0/i-13:0) (SMP0110577); De Novo Triacylglycerol Biosynthesis TG(a-21:0/a-25:0/i-14:0) (SMP0110578); De Novo Triacylglycerol Biosynthesis TG(a-21:0/a-25:0/i-15:0) (SMP0110579); De Novo Triacylglycerol Biosynthesis TG(a-21:0/a-25:0/i-16:0) (SMP0110580); De Novo Triacylglycerol Biosynthesis TG(a-21:0/a-25:0/i-17:0) (SMP0110581); De Novo Triacylglycerol Biosynthesis TG(a-21:0/a-25:0/i-18:0) (SMP0110582); De Novo Triacylglycerol Biosynthesis TG(a-21:0/a-25:0/i-19:0) (SMP0110583); De Novo Triacylglycerol Biosynthesis TG(a-21:0/a-25:0/i-20:0) (SMP0110584); De Novo Triacylglycerol Biosynthesis TG(a-21:0/a-25:0/i-21:0) (SMP0110585); De Novo Triacylglycerol Biosynthesis TG(a-21:0/a-25:0/i-22:0) (SMP0110586); De Novo Triacylglycerol Biosynthesis TG(a-21:0/a-25:0/i-24:0) (SMP0110587); De Novo Triacylglycerol Biosynthesis TG(a-21:0/i-12:0/i-12:0) (SMP0110588); De Novo Triacylglycerol Biosynthesis TG(a-21:0/i-12:0/i-13:0) (SMP0110589); De Novo Triacylglycerol Biosynthesis TG(a-21:0/i-12:0/i-14:0) (SMP0110590); De Novo Triacylglycerol Biosynthesis TG(a-21:0/i-12:0/i-15:0) (SMP0110591); De Novo Triacylglycerol Biosynthesis TG(a-21:0/i-12:0/i-16:0) (SMP0110592); De Novo Triacylglycerol Biosynthesis TG(a-21:0/i-12:0/i-17:0) (SMP0110593); De Novo Triacylglycerol Biosynthesis TG(a-21:0/i-12:0/i-18:0) (SMP0110594); De Novo Triacylglycerol Biosynthesis TG(a-21:0/i-12:0/i-19:0) (SMP0110595); De Novo Triacylglycerol Biosynthesis TG(a-21:0/i-12:0/i-20:0) (SMP0110596); De Novo Triacylglycerol Biosynthesis TG(a-21:0/i-12:0/i-21:0) (SMP0110597); De Novo Triacylglycerol Biosynthesis TG(a-21:0/i-12:0/i-22:0) (SMP0110598); De Novo Triacylglycerol Biosynthesis TG(a-21:0/i-12:0/i-24:0) (SMP0110599); De Novo Triacylglycerol Biosynthesis TG(a-21:0/i-13:0/i-13:0) (SMP0110600); De Novo Triacylglycerol Biosynthesis TG(a-21:0/i-13:0/i-14:0) (SMP0110601); De Novo Triacylglycerol Biosynthesis TG(a-21:0/i-13:0/i-15:0) (SMP0110602); De Novo Triacylglycerol Biosynthesis TG(a-21:0/i-13:0/i-16:0) (SMP0110603); De Novo Triacylglycerol Biosynthesis TG(a-21:0/i-13:0/i-17:0) (SMP0110604); De Novo Triacylglycerol Biosynthesis TG(a-21:0/i-13:0/i-18:0) (SMP0110605); De Novo Triacylglycerol Biosynthesis TG(a-21:0/i-13:0/i-19:0) (SMP0110606); De Novo Triacylglycerol Biosynthesis TG(a-21:0/i-13:0/i-20:0) (SMP0110607); De Novo Triacylglycerol Biosynthesis TG(a-21:0/i-13:0/i-21:0) (SMP0110608); De Novo Triacylglycerol Biosynthesis TG(a-21:0/i-13:0/i-22:0) (SMP0110609); De Novo Triacylglycerol Biosynthesis TG(a-21:0/i-13:0/i-24:0) (SMP0110610); De Novo Triacylglycerol Biosynthesis TG(a-21:0/i-14:0/i-14:0) (SMP0110611); De Novo Triacylglycerol Biosynthesis TG(a-21:0/i-14:0/i-15:0) (SMP0110612); De Novo Triacylglycerol Biosynthesis TG(a-21:0/i-14:0/i-16:0) (SMP0110613); De Novo Triacylglycerol Biosynthesis TG(a-21:0/i-14:0/i-17:0) (SMP0110614); De Novo Triacylglycerol Biosynthesis TG(a-21:0/i-14:0/i-18:0) (SMP0110615); De Novo Triacylglycerol Biosynthesis TG(a-21:0/i-14:0/i-19:0) (SMP0110616); De Novo Triacylglycerol Biosynthesis TG(a-21:0/i-14:0/i-20:0) (SMP0110617); De Novo Triacylglycerol Biosynthesis TG(a-21:0/i-14:0/i-21:0) (SMP0110618); De Novo Triacylglycerol Biosynthesis TG(a-21:0/i-14:0/i-22:0) (SMP0110619); De Novo Triacylglycerol Biosynthesis TG(a-21:0/i-14:0/i-24:0) (SMP0110620); De Novo Triacylglycerol Biosynthesis TG(a-21:0/i-15:0/i-15:0) (SMP0110621); De Novo Triacylglycerol Biosynthesis TG(a-21:0/i-15:0/i-16:0) (SMP0110622); De Novo Triacylglycerol Biosynthesis TG(a-21:0/i-15:0/i-17:0) (SMP0110623); De Novo Triacylglycerol Biosynthesis TG(a-21:0/i-15:0/i-18:0) (SMP0110624); De Novo Triacylglycerol Biosynthesis TG(a-21:0/i-15:0/i-19:0) (SMP0110625); De Novo Triacylglycerol Biosynthesis TG(a-21:0/i-15:0/i-20:0) (SMP0110626); De Novo Triacylglycerol Biosynthesis TG(a-21:0/i-15:0/i-21:0) (SMP0110627); De Novo Triacylglycerol Biosynthesis TG(a-21:0/i-15:0/i-22:0) (SMP0110628); De Novo Triacylglycerol Biosynthesis TG(a-21:0/i-15:0/i-24:0) (SMP0110629); De Novo Triacylglycerol Biosynthesis TG(a-21:0/i-16:0/a-13:0) (SMP0110630); De Novo Triacylglycerol Biosynthesis TG(a-21:0/i-16:0/i-16:0) (SMP0110631); De Novo Triacylglycerol Biosynthesis TG(a-21:0/i-16:0/i-17:0) (SMP0110632); De Novo Triacylglycerol Biosynthesis TG(a-21:0/i-16:0/i-18:0) (SMP0110633); De Novo Triacylglycerol Biosynthesis TG(a-21:0/i-16:0/i-19:0) (SMP0110634); De Novo Triacylglycerol Biosynthesis TG(a-21:0/i-16:0/i-20:0) (SMP0110635); De Novo Triacylglycerol Biosynthesis TG(a-21:0/i-16:0/i-21:0) (SMP0110636); De Novo Triacylglycerol Biosynthesis TG(a-21:0/i-16:0/i-22:0) (SMP0110637); De Novo Triacylglycerol Biosynthesis TG(a-21:0/i-16:0/i-24:0) (SMP0110638); De Novo Triacylglycerol Biosynthesis TG(a-21:0/i-17:0/i-17:0) (SMP0110639); De Novo Triacylglycerol Biosynthesis TG(a-21:0/i-17:0/i-18:0) (SMP0110640); De Novo Triacylglycerol Biosynthesis TG(a-21:0/i-17:0/i-19:0) (SMP0110641); De Novo Triacylglycerol Biosynthesis TG(a-21:0/i-17:0/i-20:0) (SMP0110642); De Novo Triacylglycerol Biosynthesis TG(a-21:0/i-17:0/i-21:0) (SMP0110643); De Novo Triacylglycerol Biosynthesis TG(a-21:0/i-17:0/i-22:0) (SMP0110644); De Novo Triacylglycerol Biosynthesis TG(a-21:0/i-17:0/i-24:0) (SMP0110645); De Novo Triacylglycerol Biosynthesis TG(a-21:0/i-18:0/i-18:0) (SMP0110646); De Novo Triacylglycerol Biosynthesis TG(a-21:0/i-18:0/i-19:0) (SMP0110647); De Novo Triacylglycerol Biosynthesis TG(a-21:0/i-18:0/i-20:0) (SMP0110648); De Novo Triacylglycerol Biosynthesis TG(a-21:0/i-18:0/i-21:0) (SMP0110649); De Novo Triacylglycerol Biosynthesis TG(a-21:0/i-18:0/i-22:0) (SMP0110650); De Novo Triacylglycerol Biosynthesis TG(a-21:0/i-18:0/i-24:0) (SMP0110651); De Novo Triacylglycerol Biosynthesis TG(a-21:0/i-19:0/i-19:0) (SMP0110652); De Novo Triacylglycerol Biosynthesis TG(a-21:0/i-19:0/i-20:0) (SMP0110653); De Novo Triacylglycerol Biosynthesis TG(a-21:0/i-19:0/i-21:0) (SMP0110654); De Novo Triacylglycerol Biosynthesis TG(a-21:0/i-19:0/i-22:0) (SMP0110655); De Novo Triacylglycerol Biosynthesis TG(a-21:0/i-19:0/i-24:0) (SMP0110656); De Novo Triacylglycerol Biosynthesis TG(a-21:0/i-20:0/i-20:0) (SMP0110657); De Novo Triacylglycerol Biosynthesis TG(a-21:0/i-20:0/i-21:0) (SMP0110658); De Novo Triacylglycerol Biosynthesis TG(a-21:0/i-20:0/i-22:0) (SMP0110659); De Novo Triacylglycerol Biosynthesis TG(a-21:0/i-20:0/i-24:0) (SMP0110660); De Novo Triacylglycerol Biosynthesis TG(a-21:0/i-21:0/i-21:0) (SMP0110661); De Novo Triacylglycerol Biosynthesis TG(a-21:0/i-21:0/i-22:0) (SMP0110662); De Novo Triacylglycerol Biosynthesis TG(a-21:0/i-21:0/i-24:0) (SMP0110663); De Novo Triacylglycerol Biosynthesis TG(a-21:0/i-22:0/i-22:0) (SMP0110664); De Novo Triacylglycerol Biosynthesis TG(a-21:0/i-22:0/i-24:0) (SMP0110665); De Novo Triacylglycerol Biosynthesis TG(a-21:0/i-24:0/i-24:0) (SMP0110666); De Novo Triacylglycerol Biosynthesis TG(a-25:0/12:0/12:0) (SMP0110667); De Novo Triacylglycerol Biosynthesis TG(a-25:0/12:0/13:0) (SMP0110668); De Novo Triacylglycerol Biosynthesis TG(a-25:0/12:0/14:0) (SMP0110669); De Novo Triacylglycerol Biosynthesis TG(a-25:0/12:0/15:0) (SMP0110670); De Novo Triacylglycerol Biosynthesis TG(a-25:0/12:0/16:0) (SMP0110671); De Novo Triacylglycerol Biosynthesis TG(a-25:0/12:0/17:0) (SMP0110672); De Novo Triacylglycerol Biosynthesis TG(a-25:0/12:0/18:0) (SMP0110673); De Novo Triacylglycerol Biosynthesis TG(a-25:0/12:0/a-13:0) (SMP0110674); De Novo Triacylglycerol Biosynthesis TG(a-25:0/12:0/a-15:0) (SMP0110675); De Novo Triacylglycerol Biosynthesis TG(a-25:0/12:0/a-17:0) (SMP0110676); De Novo Triacylglycerol Biosynthesis TG(a-25:0/12:0/i-12:0) (SMP0110677); De Novo Triacylglycerol Biosynthesis TG(a-25:0/12:0/i-13:0) (SMP0110678); De Novo Triacylglycerol Biosynthesis TG(a-25:0/12:0/i-14:0) (SMP0110679); De Novo Triacylglycerol Biosynthesis TG(a-25:0/12:0/i-15:0) (SMP0110680); De Novo Triacylglycerol Biosynthesis TG(a-25:0/12:0/i-16:0) (SMP0110681); De Novo Triacylglycerol Biosynthesis TG(a-25:0/12:0/i-17:0) (SMP0110682); De Novo Triacylglycerol Biosynthesis TG(a-25:0/12:0/i-18:0) (SMP0110683); De Novo Triacylglycerol Biosynthesis TG(a-25:0/12:0/i-19:0) (SMP0110684); De Novo Triacylglycerol Biosynthesis TG(a-25:0/12:0/i-20:0) (SMP0110685); De Novo Triacylglycerol Biosynthesis TG(a-25:0/12:0/i-21:0) (SMP0110686); De Novo Triacylglycerol Biosynthesis TG(a-25:0/12:0/i-22:0) (SMP0110687); De Novo Triacylglycerol Biosynthesis TG(a-25:0/12:0/i-24:0) (SMP0110688); De Novo Triacylglycerol Biosynthesis TG(a-25:0/13:0/13:0) (SMP0110689); De Novo Triacylglycerol Biosynthesis TG(a-25:0/13:0/14:0) (SMP0110690); De Novo Triacylglycerol Biosynthesis TG(a-25:0/13:0/15:0) (SMP0110691); De Novo Triacylglycerol Biosynthesis TG(a-25:0/13:0/16:0) (SMP0110692); De Novo Triacylglycerol Biosynthesis TG(a-25:0/13:0/17:0) (SMP0110693); De Novo Triacylglycerol Biosynthesis TG(a-25:0/13:0/18:0) (SMP0110694); De Novo Triacylglycerol Biosynthesis TG(a-25:0/13:0/a-13:0) (SMP0110695); De Novo Triacylglycerol Biosynthesis TG(a-25:0/13:0/a-15:0) (SMP0110696); De Novo Triacylglycerol Biosynthesis TG(a-25:0/13:0/a-17:0) (SMP0110697); De Novo Triacylglycerol Biosynthesis TG(a-25:0/13:0/i-12:0) (SMP0110698); De Novo Triacylglycerol Biosynthesis TG(a-25:0/13:0/i-13:0) (SMP0110699); De Novo Triacylglycerol Biosynthesis TG(a-25:0/13:0/i-14:0) (SMP0110700); De Novo Triacylglycerol Biosynthesis TG(a-25:0/13:0/i-15:0) (SMP0110701); De Novo Triacylglycerol Biosynthesis TG(a-25:0/13:0/i-16:0) (SMP0110702); De Novo Triacylglycerol Biosynthesis TG(a-25:0/13:0/i-17:0) (SMP0110703); De Novo Triacylglycerol Biosynthesis TG(a-25:0/13:0/i-18:0) (SMP0110704); De Novo Triacylglycerol Biosynthesis TG(a-25:0/13:0/i-19:0) (SMP0110705); De Novo Triacylglycerol Biosynthesis TG(a-25:0/13:0/i-20:0) (SMP0110706); De Novo Triacylglycerol Biosynthesis TG(a-25:0/13:0/i-21:0) (SMP0110707); De Novo Triacylglycerol Biosynthesis TG(a-25:0/13:0/i-22:0) (SMP0110708); De Novo Triacylglycerol Biosynthesis TG(a-25:0/13:0/i-24:0) (SMP0110709); De Novo Triacylglycerol Biosynthesis TG(a-25:0/14:0/14:0) (SMP0110710); De Novo Triacylglycerol Biosynthesis TG(a-25:0/14:0/15:0) (SMP0110711); De Novo Triacylglycerol Biosynthesis TG(a-25:0/14:0/16:0) (SMP0110712); De Novo Triacylglycerol Biosynthesis TG(a-25:0/14:0/17:0) (SMP0110713); De Novo Triacylglycerol Biosynthesis TG(a-25:0/14:0/18:0) (SMP0110714); De Novo Triacylglycerol Biosynthesis TG(a-25:0/14:0/a-13:0) (SMP0110715); De Novo Triacylglycerol Biosynthesis TG(a-25:0/14:0/a-15:0) (SMP0110716); De Novo Triacylglycerol Biosynthesis TG(a-25:0/14:0/a-17:0) (SMP0110717); De Novo Triacylglycerol Biosynthesis TG(a-25:0/14:0/i-12:0) (SMP0110718); De Novo Triacylglycerol Biosynthesis TG(a-25:0/14:0/i-13:0) (SMP0110719); De Novo Triacylglycerol Biosynthesis TG(a-25:0/14:0/i-14:0) (SMP0110720); De Novo Triacylglycerol Biosynthesis TG(a-25:0/14:0/i-15:0) (SMP0110721); De Novo Triacylglycerol Biosynthesis TG(a-25:0/14:0/i-16:0) (SMP0110722); De Novo Triacylglycerol Biosynthesis TG(a-25:0/14:0/i-17:0) (SMP0110723); De Novo Triacylglycerol Biosynthesis TG(a-25:0/14:0/i-18:0) (SMP0110724); De Novo Triacylglycerol Biosynthesis TG(a-25:0/14:0/i-19:0) (SMP0110725); De Novo Triacylglycerol Biosynthesis TG(a-25:0/14:0/i-20:0) (SMP0110726); De Novo Triacylglycerol Biosynthesis TG(a-25:0/14:0/i-21:0) (SMP0110727); De Novo Triacylglycerol Biosynthesis TG(a-25:0/14:0/i-22:0) (SMP0110728); De Novo Triacylglycerol Biosynthesis TG(a-25:0/14:0/i-24:0) (SMP0110729); De Novo Triacylglycerol Biosynthesis TG(a-25:0/15:0/15:0) (SMP0110730); De Novo Triacylglycerol Biosynthesis TG(a-25:0/15:0/16:0) (SMP0110731); De Novo Triacylglycerol Biosynthesis TG(a-25:0/15:0/17:0) (SMP0110732); De Novo Triacylglycerol Biosynthesis TG(a-25:0/15:0/18:0) (SMP0110733); De Novo Triacylglycerol Biosynthesis TG(a-25:0/15:0/a-13:0) (SMP0110734); De Novo Triacylglycerol Biosynthesis TG(a-25:0/15:0/a-15:0) (SMP0110735); De Novo Triacylglycerol Biosynthesis TG(a-25:0/15:0/a-17:0) (SMP0110736); De Novo Triacylglycerol Biosynthesis TG(a-25:0/15:0/i-12:0) (SMP0110737); De Novo Triacylglycerol Biosynthesis TG(a-25:0/15:0/i-13:0) (SMP0110738); De Novo Triacylglycerol Biosynthesis TG(a-25:0/15:0/i-14:0) (SMP0110739); De Novo Triacylglycerol Biosynthesis TG(a-25:0/15:0/i-15:0) (SMP0110740); De Novo Triacylglycerol Biosynthesis TG(a-25:0/15:0/i-16:0) (SMP0110741); De Novo Triacylglycerol Biosynthesis TG(a-25:0/15:0/i-17:0) (SMP0110742); De Novo Triacylglycerol Biosynthesis TG(a-25:0/15:0/i-18:0) (SMP0110743); De Novo Triacylglycerol Biosynthesis TG(a-25:0/15:0/i-19:0) (SMP0110744); De Novo Triacylglycerol Biosynthesis TG(a-25:0/15:0/i-20:0) (SMP0110745); De Novo Triacylglycerol Biosynthesis TG(a-25:0/15:0/i-21:0) (SMP0110746); De Novo Triacylglycerol Biosynthesis TG(a-25:0/15:0/i-22:0) (SMP0110747); De Novo Triacylglycerol Biosynthesis TG(a-25:0/15:0/i-24:0) (SMP0110748); De Novo Triacylglycerol Biosynthesis TG(a-25:0/16:0/16:0) (SMP0110749); De Novo Triacylglycerol Biosynthesis TG(a-25:0/16:0/17:0) (SMP0110750); De Novo Triacylglycerol Biosynthesis TG(a-25:0/16:0/18:0) (SMP0110751); De Novo Triacylglycerol Biosynthesis TG(a-25:0/16:0/a-13:0) (SMP0110752); De Novo Triacylglycerol Biosynthesis TG(a-25:0/16:0/a-15:0) (SMP0110753); De Novo Triacylglycerol Biosynthesis TG(a-25:0/16:0/a-17:0) (SMP0110754); De Novo Triacylglycerol Biosynthesis TG(a-25:0/16:0/i-12:0) (SMP0110755); De Novo Triacylglycerol Biosynthesis TG(a-25:0/16:0/i-13:0) (SMP0110756); De Novo Triacylglycerol Biosynthesis TG(a-25:0/16:0/i-14:0) (SMP0110757); De Novo Triacylglycerol Biosynthesis TG(a-25:0/16:0/i-15:0) (SMP0110758); De Novo Triacylglycerol Biosynthesis TG(a-25:0/16:0/i-16:0) (SMP0110759); De Novo Triacylglycerol Biosynthesis TG(a-25:0/16:0/i-17:0) (SMP0110760); De Novo Triacylglycerol Biosynthesis TG(a-25:0/16:0/i-18:0) (SMP0110761); De Novo Triacylglycerol Biosynthesis TG(a-25:0/16:0/i-19:0) (SMP0110762); De Novo Triacylglycerol Biosynthesis TG(a-25:0/16:0/i-20:0) (SMP0110763); De Novo Triacylglycerol Biosynthesis TG(a-25:0/16:0/i-21:0) (SMP0110764); De Novo Triacylglycerol Biosynthesis TG(a-25:0/16:0/i-22:0) (SMP0110765); De Novo Triacylglycerol Biosynthesis TG(a-25:0/16:0/i-24:0) (SMP0110766); De Novo Triacylglycerol Biosynthesis TG(a-25:0/17:0/17:0) (SMP0110767); De Novo Triacylglycerol Biosynthesis TG(a-25:0/17:0/18:0) (SMP0110768); De Novo Triacylglycerol Biosynthesis TG(a-25:0/17:0/a-13:0) (SMP0110769); De Novo Triacylglycerol Biosynthesis TG(a-25:0/17:0/a-15:0) (SMP0110770); De Novo Triacylglycerol Biosynthesis TG(a-25:0/17:0/a-17:0) (SMP0110771); De Novo Triacylglycerol Biosynthesis TG(a-25:0/17:0/i-12:0) (SMP0110772); De Novo Triacylglycerol Biosynthesis TG(a-25:0/17:0/i-13:0) (SMP0110773); De Novo Triacylglycerol Biosynthesis TG(a-25:0/17:0/i-14:0) (SMP0110774); De Novo Triacylglycerol Biosynthesis TG(a-25:0/17:0/i-15:0) (SMP0110775); De Novo Triacylglycerol Biosynthesis TG(a-25:0/17:0/i-16:0) (SMP0110776); De Novo Triacylglycerol Biosynthesis TG(a-25:0/17:0/i-17:0) (SMP0110777); De Novo Triacylglycerol Biosynthesis TG(a-25:0/17:0/i-18:0) (SMP0110778); De Novo Triacylglycerol Biosynthesis TG(a-25:0/17:0/i-19:0) (SMP0110779); De Novo Triacylglycerol Biosynthesis TG(a-25:0/17:0/i-20:0) (SMP0110780); De Novo Triacylglycerol Biosynthesis TG(a-25:0/17:0/i-21:0) (SMP0110781); De Novo Triacylglycerol Biosynthesis TG(a-25:0/17:0/i-22:0) (SMP0110782); De Novo Triacylglycerol Biosynthesis TG(a-25:0/17:0/i-24:0) (SMP0110783); De Novo Triacylglycerol Biosynthesis TG(a-25:0/18:0/18:0) (SMP0110784); De Novo Triacylglycerol Biosynthesis TG(a-25:0/18:0/a-13:0) (SMP0110785); De Novo Triacylglycerol Biosynthesis TG(a-25:0/18:0/a-15:0) (SMP0110786); De Novo Triacylglycerol Biosynthesis TG(a-25:0/18:0/a-17:0) (SMP0110787); De Novo Triacylglycerol Biosynthesis TG(a-25:0/18:0/i-12:0) (SMP0110788); De Novo Triacylglycerol Biosynthesis TG(a-25:0/18:0/i-13:0) (SMP0110789); De Novo Triacylglycerol Biosynthesis TG(a-25:0/18:0/i-14:0) (SMP0110790); De Novo Triacylglycerol Biosynthesis TG(a-25:0/18:0/i-15:0) (SMP0110791); De Novo Triacylglycerol Biosynthesis TG(a-25:0/18:0/i-16:0) (SMP0110792); De Novo Triacylglycerol Biosynthesis TG(a-25:0/18:0/i-17:0) (SMP0110793); De Novo Triacylglycerol Biosynthesis TG(a-25:0/18:0/i-18:0) (SMP0110794); De Novo Triacylglycerol Biosynthesis TG(a-25:0/18:0/i-19:0) (SMP0110795); De Novo Triacylglycerol Biosynthesis TG(a-25:0/18:0/i-20:0) (SMP0110796); De Novo Triacylglycerol Biosynthesis TG(a-25:0/18:0/i-21:0) (SMP0110797); De Novo Triacylglycerol Biosynthesis TG(a-25:0/18:0/i-22:0) (SMP0110798); De Novo Triacylglycerol Biosynthesis TG(a-25:0/18:0/i-24:0) (SMP0110799); De Novo Triacylglycerol Biosynthesis TG(a-25:0/a-13:0/a-13:0) (SMP0110800); De Novo Triacylglycerol Biosynthesis TG(a-25:0/a-13:0/a-15:0) (SMP0110801); De Novo Triacylglycerol Biosynthesis TG(a-25:0/a-13:0/a-17:0) (SMP0110802); De Novo Triacylglycerol Biosynthesis TG(a-25:0/a-13:0/i-12:0) (SMP0110803); De Novo Triacylglycerol Biosynthesis TG(a-25:0/a-13:0/i-13:0) (SMP0110804); De Novo Triacylglycerol Biosynthesis TG(a-25:0/a-13:0/i-14:0) (SMP0110805); De Novo Triacylglycerol Biosynthesis TG(a-25:0/a-13:0/i-15:0) (SMP0110806); De Novo Triacylglycerol Biosynthesis TG(a-25:0/a-13:0/i-16:0) (SMP0110807); De Novo Triacylglycerol Biosynthesis TG(a-25:0/a-13:0/i-17:0) (SMP0110808); De Novo Triacylglycerol Biosynthesis TG(a-25:0/a-13:0/i-18:0) (SMP0110809); De Novo Triacylglycerol Biosynthesis TG(a-25:0/a-13:0/i-19:0) (SMP0110810); De Novo Triacylglycerol Biosynthesis TG(a-25:0/a-13:0/i-20:0) (SMP0110811); De Novo Triacylglycerol Biosynthesis TG(a-25:0/a-13:0/i-21:0) (SMP0110812); De Novo Triacylglycerol Biosynthesis TG(a-25:0/a-13:0/i-22:0) (SMP0110813); De Novo Triacylglycerol Biosynthesis TG(a-25:0/a-13:0/i-24:0) (SMP0110814); De Novo Triacylglycerol Biosynthesis TG(a-25:0/a-15:0/a-15:0) (SMP0110815); De Novo Triacylglycerol Biosynthesis TG(a-25:0/a-15:0/a-17:0) (SMP0110816); De Novo Triacylglycerol Biosynthesis TG(a-25:0/a-15:0/i-12:0) (SMP0110817); De Novo Triacylglycerol Biosynthesis TG(a-25:0/a-15:0/i-13:0) (SMP0110818); De Novo Triacylglycerol Biosynthesis TG(a-25:0/a-15:0/i-14:0) (SMP0110819); De Novo Triacylglycerol Biosynthesis TG(a-25:0/a-15:0/i-15:0) (SMP0110820); De Novo Triacylglycerol Biosynthesis TG(a-25:0/a-15:0/i-16:0) (SMP0110821); De Novo Triacylglycerol Biosynthesis TG(a-25:0/a-15:0/i-17:0) (SMP0110822); De Novo Triacylglycerol Biosynthesis TG(a-25:0/a-15:0/i-18:0) (SMP0110823); De Novo Triacylglycerol Biosynthesis TG(a-25:0/a-15:0/i-19:0) (SMP0110824); De Novo Triacylglycerol Biosynthesis TG(a-25:0/a-15:0/i-20:0) (SMP0110825); De Novo Triacylglycerol Biosynthesis TG(a-25:0/a-15:0/i-21:0) (SMP0110826); De Novo Triacylglycerol Biosynthesis TG(a-25:0/a-15:0/i-22:0) (SMP0110827); De Novo Triacylglycerol Biosynthesis TG(a-25:0/a-15:0/i-24:0) (SMP0110828); De Novo Triacylglycerol Biosynthesis TG(a-25:0/a-17:0/a-17:0) (SMP0110829); De Novo Triacylglycerol Biosynthesis TG(a-25:0/a-17:0/i-12:0) (SMP0110830); De Novo Triacylglycerol Biosynthesis TG(a-25:0/a-17:0/i-13:0) (SMP0110831); De Novo Triacylglycerol Biosynthesis TG(a-25:0/a-17:0/i-14:0) (SMP0110832); De Novo Triacylglycerol Biosynthesis TG(a-25:0/a-17:0/i-15:0) (SMP0110833); De Novo Triacylglycerol Biosynthesis TG(a-25:0/a-17:0/i-16:0) (SMP0110834); De Novo Triacylglycerol Biosynthesis TG(a-25:0/a-17:0/i-17:0) (SMP0110835); De Novo Triacylglycerol Biosynthesis TG(a-25:0/a-17:0/i-18:0) (SMP0110836); De Novo Triacylglycerol Biosynthesis TG(a-25:0/a-17:0/i-19:0) (SMP0110837); De Novo Triacylglycerol Biosynthesis TG(a-25:0/a-17:0/i-20:0) (SMP0110838); De Novo Triacylglycerol Biosynthesis TG(a-25:0/a-17:0/i-21:0) (SMP0110839); De Novo Triacylglycerol Biosynthesis TG(a-25:0/a-17:0/i-22:0) (SMP0110840); De Novo Triacylglycerol Biosynthesis TG(a-25:0/a-17:0/i-24:0) (SMP0110841); De Novo Triacylglycerol Biosynthesis TG(a-25:0/a-25:0/10:0) (SMP0110842); De Novo Triacylglycerol Biosynthesis TG(a-25:0/a-25:0/12:0) (SMP0110843); De Novo Triacylglycerol Biosynthesis TG(a-25:0/a-25:0/13:0) (SMP0110844); De Novo Triacylglycerol Biosynthesis TG(a-25:0/a-25:0/14:0) (SMP0110845); De Novo Triacylglycerol Biosynthesis TG(a-25:0/a-25:0/15:0) (SMP0110846); De Novo Triacylglycerol Biosynthesis TG(a-25:0/a-25:0/16:0) (SMP0110847); De Novo Triacylglycerol Biosynthesis TG(a-25:0/a-25:0/17:0) (SMP0110848); De Novo Triacylglycerol Biosynthesis TG(a-25:0/a-25:0/18:0) (SMP0110849); De Novo Triacylglycerol Biosynthesis TG(a-25:0/a-25:0/a-13:0) (SMP0110850); De Novo Triacylglycerol Biosynthesis TG(a-25:0/a-25:0/a-15:0) (SMP0110851); De Novo Triacylglycerol Biosynthesis TG(a-25:0/a-25:0/a-17:0) (SMP0110852); De Novo Triacylglycerol Biosynthesis TG(a-25:0/a-25:0/a-25:0) (SMP0110853); De Novo Triacylglycerol Biosynthesis TG(a-25:0/a-25:0/i-12:0) (SMP0110854); De Novo Triacylglycerol Biosynthesis TG(a-25:0/a-25:0/i-13:0) (SMP0110855); De Novo Triacylglycerol Biosynthesis TG(a-25:0/a-25:0/i-14:0) (SMP0110856); De Novo Triacylglycerol Biosynthesis TG(a-25:0/a-25:0/i-15:0) (SMP0110857); De Novo Triacylglycerol Biosynthesis TG(a-25:0/a-25:0/i-16:0) (SMP0110858); De Novo Triacylglycerol Biosynthesis TG(a-25:0/a-25:0/i-17:0) (SMP0110859); De Novo Triacylglycerol Biosynthesis TG(a-25:0/a-25:0/i-18:0) (SMP0110860); De Novo Triacylglycerol Biosynthesis TG(a-25:0/a-25:0/i-19:0) (SMP0110861); De Novo Triacylglycerol Biosynthesis TG(a-25:0/a-25:0/i-20:0) (SMP0110862); De Novo Triacylglycerol Biosynthesis TG(a-25:0/a-25:0/i-21:0) (SMP0110863); De Novo Triacylglycerol Biosynthesis TG(a-25:0/a-25:0/i-22:0) (SMP0110864); De Novo Triacylglycerol Biosynthesis TG(a-25:0/a-25:0/i-24:0) (SMP0110865); De Novo Triacylglycerol Biosynthesis TG(a-25:0/i-12:0/i-12:0) (SMP0110866); De Novo Triacylglycerol Biosynthesis TG(a-25:0/i-12:0/i-13:0) (SMP0110867); De Novo Triacylglycerol Biosynthesis TG(a-25:0/i-12:0/i-14:0) (SMP0110868); De Novo Triacylglycerol Biosynthesis TG(a-25:0/i-12:0/i-15:0) (SMP0110869); De Novo Triacylglycerol Biosynthesis TG(a-25:0/i-12:0/i-16:0) (SMP0110870); De Novo Triacylglycerol Biosynthesis TG(a-25:0/i-12:0/i-17:0) (SMP0110871); De Novo Triacylglycerol Biosynthesis TG(a-25:0/i-12:0/i-18:0) (SMP0110872); De Novo Triacylglycerol Biosynthesis TG(a-25:0/i-12:0/i-19:0) (SMP0110873); De Novo Triacylglycerol Biosynthesis TG(a-25:0/i-12:0/i-20:0) (SMP0110874); De Novo Triacylglycerol Biosynthesis TG(a-25:0/i-12:0/i-21:0) (SMP0110875); De Novo Triacylglycerol Biosynthesis TG(a-25:0/i-12:0/i-22:0) (SMP0110876); De Novo Triacylglycerol Biosynthesis TG(a-25:0/i-12:0/i-24:0) (SMP0110877)